N(6)-malonyl-L-lysyl-[protein] + NAD(+) + H2O = 2''-O-malonyl-ADP-D-ribose + nicotinamide + L-lysyl-[protein]
Rhea reaction RHEA:47672

Left side:
- N(6)-malonyl-L-lysyl-[protein]: GENERIC:11878; reactive part N(6)-malonyl-L-lysine residue (CHEBI:87831)
- NAD(+) [NAD(1−)]: CHEBI:57540; formula C21H26N7O14P2, charge -1; SMILES NC(=O)c1ccc[n+]([C@@H]2O[C@H](COP(=O)([O-])OP(=O)([O-])OC[C@H]3O[C@@H](n4cnc5c(N)ncnc54)[C@H](O)[C@@H]3O)[C@@H](O)[C@H]2O)c1
- H2O [water]: CHEBI:15377; formula H2O, charge 0; SMILES O
Right side:
- 2''-O-malonyl-ADP-D-ribose [2''-O-malonyl-ADP-D-ribose(3−)]: CHEBI:87833; formula C18H22N5O17P2, charge -3; SMILES Nc1ncnc2c1ncn2[C@@H]1O[C@H](COP(=O)([O-])OP(=O)([O-])OC[C@H]2OC(O)[C@H](OC(=O)CC(=O)[O-])[C@@H]2O)[C@@H](O)[C@H]1O
- nicotinamide: CHEBI:17154; formula C6H6N2O, charge 0; SMILES NC(=O)c1cccnc1
- L-lysyl-[protein]: GENERIC:9752; reactive part L-lysine residue (CHEBI:29969)
Reaction SMILES (left to right): *N[C@@H](CCCCNC(=O)CC(=O)[O-])C(*)=O.NC(=O)C1=CC=C[N+]([C@@H]2O[C@H](COP(=O)([O-])OP(=O)([O-])OC[C@H]3O[C@@H](N4C=NC5=C4N=CN=C5N)[C@H](O)[C@@H]3O)[C@@H](O)[C@H]2O)=C1.[H]O[H]>>NC1=C2/N=C\N([C@@H]3O[C@H](COP(=O)([O-])OP(=O)([O-])OC[C@H]4OC(O)[C@H](OC(=O)CC(=O)[O-])[C@@H]4O)[C@@H](O)[C@H]3O)C2=NC=N1.NC(=O)C1=CC=CN=C1.*N[C@@H](CCCC[NH3+])C(*)=O
Status: approved, chemically balanced.
Gene Ontology function: GO:0036054 protein-malonyllysine demalonylase activity
Specific form of: N(6)-acyl-L-lysyl-[protein] + NAD(+) + H2O = 2''-O-acyl-ADP-D-ribose + nicotinamide + L-lysyl-[protein] (RHEA:54172)

Enzymes curated in Swiss-Prot (19 proteins, 18 organisms):
- Homo sapiens (Human): SIRT5, NAD-dependent protein deacylase sirtuin-5, mitochondrial (Q9NXA8; experimental; PMID:22076378)
- Bos taurus (Bovine): SIRT5, NAD-dependent protein deacylase sirtuin-5, mitochondrial (Q3ZBQ0; by sequence model)
- Candida albicans (strain SC5314 / ATCC MYA-2876) (Yeast): CAALFM_C102740CA, NAD-dependent protein deacylase (Q5AI90; by sequence model)
- Canis lupus familiaris (Dog) (Canis familiaris): SIRT5, NAD-dependent protein deacylase sirtuin-5, mitochondrial (E2RDZ6; by sequence model)
- Coprinopsis cinerea (strain Okayama-7 / 130 / ATCC MYA-4618 / FGSC 9003) (Inky cap fungus) (Hormographiella aspergillata): CC1G_00083, NAD-dependent protein deacylase (A8NWP2; by sequence model)
- Danio rerio (Zebrafish) (Brachydanio rerio): sirt5, NAD-dependent protein deacylase sirtuin-5, mitochondrial (Q6DHI5; by sequence model)
- Daphnia pulex (Water flea): DAPPUDRAFT_195469, NAD-dependent protein deacylase (E9GD30; by sequence model)
- Gallus gallus (Chicken): SIRT5, NAD-dependent protein deacylase sirtuin-5, mitochondrial (E1BRE2; by sequence model)
- Leishmania major: SIR2rp3, NAD-dependent protein deacylase SIR2rp3 (Q4Q2Y6; by sequence model)
- Macaca mulatta (Rhesus macaque): SIRT5, NAD-dependent protein deacylase sirtuin-5, mitochondrial (F7EZ75; by sequence model)
- Monodelphis domestica (Gray short-tailed opossum): SIRT5, NAD-dependent protein deacylase sirtuin-5, mitochondrial (F7D4X9; by sequence model)
- Mus musculus (Mouse): Sirt5, NAD-dependent protein deacylase sirtuin-5, mitochondrial (Q8K2C6; by sequence model)
- Physcomitrium patens (Spreading-leaved earth moss) (Physcomitrella patens): SRT1505, NAD-dependent protein deacylase (A9SDL4; by sequence model)
- Pongo abelii (Sumatran orangutan) (Pongo pygmaeus abelii): SIRT5, NAD-dependent protein deacylase sirtuin-5, mitochondrial (Q5R6G3; by sequence model)
- Rattus norvegicus (Rat): Sirt5, NAD-dependent protein deacylase sirtuin-5, mitochondrial (Q68FX9; by sequence model)
- Trypanosoma brucei brucei (strain 927/4 GUTat10.1): SIR2rp3, NAD-dependent protein deacylase SIR2rp3 (Q584D5; by sequence model)
- Xenopus laevis (African clawed frog): sirt5-a, NAD-dependent protein deacylase sirtuin-5A, mitochondrial (Q5HZN8; by sequence model); sirt5-b, NAD-dependent protein deacylase sirtuin-5B, mitochondrial (Q68F47; by sequence model)
- Xenopus tropicalis (Western clawed frog) (Silurana tropicalis): sirt5, NAD-dependent protein deacylase sirtuin-5, mitochondrial (F7DKV7; by sequence model)

Literature: PMID:21908771, PMID:22076378
